MNXR186081: DNA-deoxyinosine glycosylase

Reaction: a hypoxanthine in DNA + H2O = DNA-containing-a-Apyrimidinic-Sites + hypoxanthine
Mass and charge balanced.
Compounds:
- a hypoxanthine in DNA (MNXM17373; metacycM:DNA-With-Hypoxanthines), C10H10N4O10P2*2, charge -2, SMILES [*]OP(=O)([O-])OC[C@H]1O[C@@H](N2C=NC3=C2N=CNC3=O)C[C@@H]1OP(=O)([O-])O[*]
- H2O (WATER; mnx:WATER), H2O, charge 0, SMILES [H]O[H]
- DNA-containing-a-Apyrimidinic-Sites (MNXM728959; seedM:cpd26906), C5H8O10P2*2, charge -2, SMILES [*]OP(=O)([O-])OC[C@H]1O[C@@H](O)C[C@@H]1OP(=O)([O-])O[*]
- hypoxanthine (MNXM732487; chebi:17368), C5H4N4O, charge 0, SMILES O=C1NC=NC2=C1NC=N2
EC numbers: 3.2.2.15 (DNA-deoxyinosine glycosylase)

The same reaction in each source database:
- ModelSEED rxn45063: H2O + DNA-With-Hypoxanthines = HYXN + DNA-containing-a-Apyrimidinic-Sites
